Pathway: acetyl-CoA biosynthesis
Organism: Pseudomonas paraeruginosa (strain DSM 24068 / PA7) (Pseudomonas aeruginosa (strain PA7))

Class: Metabolic intermediate biosynthesis

Sub-pathway: acetyl-CoA from acetate
Step 1 of 2: Acetate kinase, gene ackA (PSPA7_4684), UniProt A6VAE3, EC 2.7.2.1
  acetate + ATP = acetyl phosphate + ADP [RHEA:11352]
  Cofactors: Mg(2+), Mn(2+)
  Location: Cytoplasm
  Evidence for the pathway: by sequence model
